Candidate Homo sapiens genes, from OCR of the figure and alias matching: STAT3, IL6, CALB2, CD74, PSC, MIF, CCL2, PTGS2

Caption: CAFs established an immunosuppressive environment to promote tumor metastasisCAFs inhibited the activity and infiltration of CD8+ T cells by producing ECM-related proteins; CALB2 caused the transformation of PSCs into iCAFs. By activating the IL6-STAT3 pathway, iCAFs up-regulated CALB2 in PDAC cells, which initiated the activation of Ca2+-CXCL14 inflammatory axis to facilitate metastasis; By secreting CCL2, SFRP2_CAFs recruited TAMs where the interaction between MIF-CD74 ligands-receptors present on CAFs and TAMs was enhanced, resulting in tumor metastasis; CAFs secreted CTHRC1 to promote macrophage’s M2 polarization and infiltration into tumor tissues; CAFs also facilitated M2 macrophage polarization through secreting exosomal PTGS2 through the NOD1 pathway; CXCL1+FAP+CAFs up-regulated PD-L1 in tumor tissues; Tumor cells recruited and transformed BM-MSCs into CAFs. BM-MSCs increased PD-L1 expression in both tumor cells and BM-MSCs
Paper: Cancer-associated fibroblasts as a critical driver in tumor metastasis: The mechanisms and future perspectives. Lingyu Ding, et al. iScience. 2026 Feb 20;29(2). PMC12907831, F3
Pathway figure: CAFs established an immunosuppressive environment to promote tumor metastasisCAFs inhibited the activity and infiltration of CD8+ T cells by producing ECM-related proteins; CALB2 caused the transformation of PSCs into iCAFs
